PTS system mannitol-specific cryptic EIICB component (cmtA, b2933, UniProt P69826); also called EIICB-Mtl, EII-Mtl, Mannitol permease IIC component, PTS system mannitol-specific EIIC component, Mannitol-specific phosphotransferase enzyme IIB component, PTS system mannitol-specific EIIB component

Organism: Escherichia coli K-12 MG1655
EC: 2.7.1.197
Location: Cell inner membrane; Multi-pass membrane protein
General function: Involved in sugar:hydrogen symporter activity
Specific function: The phosphoenolpyruvate-dependent sugar phosphotransferase system (sugar PTS), a major carbohydrate active -transport system, catalyzes the phosphorylation of incoming sugar substrates concomitantly with their translocation across the cell membrane. This system is involved in mannitol transport

Reactions
Protein EIIB N(pi)-phospho-L-histidine/cysteine + Sucrose => protein EIIB + sugar phosphate (PMID 22102590)
Protein N(pi)-phospho-L-histidine + Sugar <=> Protein histidine + Sugar phosphate (R03076)
Protein N(pi)-phospho-L-histidine + Mannitol <=> Protein histidine + Sorbitol-6-phosphate

Pathways
Amino sugar and nucleotide sugar metabolism (ec00520); Ascorbate and aldarate metabolism (ec00053); Fructose and mannose metabolism (ec00051); Galactose metabolism (ec00052); Glycolysis / Gluconeogenesis (ec00010); Metabolic pathways (eco01100); Microbial metabolism in diverse environments (ec01120); Pentose phosphate pathway (ec00030); Starch and sucrose metabolism (ec00500)

Metabolites
Mannitol; Mannitol 1-phosphate; Sorbitol-6-phosphate; Sucrose

Gene Ontology
Component: cell part; integral to membrane; intrinsic to membrane; membrane; membrane part
Function: carbohydrate transmembrane transporter activity; cation transmembrane transporter activity; cation:sugar symporter activity; ion transmembrane transporter activity; protein-N(PI)-phosphohistidine-sugar phosphotransferase activity; solute:cation symporter activity; substrate-specific transmembrane transporter activity; sugar:hydrogen symporter activity; transmembrane transporter activity; transporter activity
Process: carbohydrate transport; establishment of localization; phosphoenolpyruvate-dependent sugar phosphotransferase system; transport

References
PMID 9278503, PMID 15919996, PMID 16738553, PMID 8353127